Relations of Homo sapiens CARD8-AS1 in Comparative Toxicogenomics Database, through Pathway Commons

CARD8-AS1 is affected by Arsenic Trioxide [PMID 26705709]; Delta(9)-tetrahydrocannabinol [PMID 32103029]; belinostat [PMID 27188386]; entinostat [PMID 27188386]; nickel atom [PMID 24768652]; thimerosal [PMID 27188386]; valproic acid [PMID 27188386]; vorinostat [PMID 27188386].